Organism: Homo sapiens
Source: PhosphoSitePlus regulatory sites

Modified sites with a known effect (2):
- T72 phosphorylation: AGQERFRtITTAYYR | domain Ras | function: receptor recycling, inhibited; molecular association, regulation; intracellular localization; activity, inhibited | process: endocytosis, inhibited | protein binding: RAB3IP (disrupted); RILPL2 (induced) | PMID 30709905; 32017888; 33887226; 34914695
- S111 phosphorylation: RNIEEHAsADVEKMI | domain Ras | function: molecular association, regulation; enzymatic activity, inhibited; protein conformation; phosphorylation | protein binding: RAB3IP (disrupted); TBC1D20 (disrupted) | PMID 26471730; 32227113; 34056776

Protein: RAB8A (RAB8A, member RAS oncogene family)
Protein type: G protein; G protein, monomeric; G protein, monomeric, Rab; Motility/polarity/chemotaxis; Oncoprotein
UniProt: P61006
